A biochemical reaction

[Equation]
1,3-Diaminopropane + Oxygen + H2O <=> 3-Aminopropanal + Ammonia + Hydrogen peroxide

[Compounds]
* H2O (C00001, H2O)
* Oxygen (C00007, O2)
* Ammonia (C00014, NH3)
* Hydrogen peroxide (C00027, H2O2)
* 1,3-Diaminopropane (C00986, C3H10N2)
* 3-Aminopropanal (C05665, C3H7NO)

[Substrate-product pairs]
* 1,3-Diaminopropane / 3-Aminopropanal (RC00062)
* Oxygen / Hydrogen peroxide (RC02755)

[Pathways]
* beta-Alanine metabolism (map00410)
* Metabolic pathways (map01100)

Name of this reaction: primary-amine oxidase
KEGG reaction R03139

[Enzymes]
* primary-amine oxidase (EC 1.4.3.21)
* diamine oxidase (EC 1.4.3.22)

[Orthologs]
* primary-amine oxidase (AOC3, AOC2, K00276): human AOC2, AOC3; Arabidopsis AT1G31670, AT1G31690, AT1G31710, CuAO1, AT2G42490, AT3G43670, AT4G12290, AO1; E. coli tynA

[Cross-references]
* RHEA: 30898
